# OCT1-OBF1-DNA complex

Organism: Homo sapiens
Source: CORUM
Cell line: B-cells
Purification: electrophoretic mobility supershift assay
Reference: PMID 12727885

The OCT1 dimer is a better substrate for OBF1 than the monomer. OBF1 stabilizes the OCT1 dimer DNA complex by reducing its dissociation rate. The same complex has been isolated in HEK293 cells. (PMID:16103132)

Subunits (2):
- POU2F1 (POU class 2 homeobox 1): POU domain, class 2, transcription factor 1; 2 copies
- POU2AF1 (POU class 2 homeobox associating factor 1): POU domain class 2-associating factor 1

Synonyms: POU2AF1-POU2F1 complex
Functions: DNA binding; nucleus; regulation of DNA-templated transcription
